EC 3.2.1.2: beta-amylase (BRENDA) (part 2 of 6)
Reaction: Hydrolysis of (1->4)-alpha-D-glucosidic linkages in polysaccharides so as to remove successive maltose units from the non-reducing ends of the chains
Variants in Bacillus cereus: E172A (catalytic site mutant) [Miyake 2003]; E172A (catalytic site mutant, no hydrolytic activity, no rescue of activity by 2 M azide) [Miyake 2002]; E172A/E367A (catalytic site double mutant, no hydrolytic activity, no rescue of activity by 2 M azide) [Miyake 2002]; E367A (catalytic site mutant, no hydrolytic activity in the absence of azide, in the presence of 2 M azide the mutant enzyme hydrolyzes maltopentaose at pH 7 and 25°C producing maltose, mechanism) [Miyake 2002]; mutation of two of the three carbohydrate-binding sites aside from the active site: Site2 in domain B and Site1 in domain C [Ye 2004]; S235A (binding parameters to raw corn starch, kinetic parameters for the hydrolysis of amylose, 88% of wild-type activity with soluble starch as substrate) [Ye 2004]; S235A/Y249A (double mutant, binding parameters to raw corn starch, kinetic parameters for the hydrolysis of amylose, 63% of wild-type activity with soluble starch as substrate) [Ye 2004]; S235A/Y249A/W449F/W495F (quadruple mutant, kinetic parameters for the hydrolysis of amylose, 51% of wild-type activity with soluble starch as substrate) [Ye 2004]; W449F (binding parameters to raw corn starch) [Ye 2004]; W449F/W495F (double mutant, binding parameters to raw corn starch, kinetic parameters for the hydrolysis of amylose, 61% of wild-type activity with soluble starch as substrate) [Ye 2004]; W495F (binding parameters to raw corn starch) [Ye 2004]; W51F (beta-amylase mutant) [Ye 2004]; Y249A (binding parameters to raw corn starch, kinetic parameters for the hydrolysis of amylose, 80% of wild-type activity with soluble starch as substrate) [Ye 2004]; engineering of the enzyme's pH optimum, conversion of the pH optimum from the bacterial type with pH 6.7 to the higher-plant type with pH 5.4, from soybean enzyme, overview [Hirata 2004b]; T47M/Y164E/T328N (site-directed mutagenesis, the mutation of Y164 leads to disruption of the hydrogen bonding around the catalytic site, the mutant enzyme shows a shifted pH optimum and a 88% decreased kcat compared to the wild-type enzyme) [Hirata 2004b]; Y164E (site-directed mutagenesis, the mutation of Y164 leads to disruption of the hydrogen bonding around the catalytic site, the mutant enzyme shows a shifted pH optimum and a 59% decreased kcat compared to the wild-type enzyme) [Hirata 2004b]; Y164F (site-directed mutagenesis, the mutation of Y164 leads to disruption of the hydrogen bonding around the catalytic site, the mutant enzyme shows a shifted pH optimum and a 64% decreased kcat compared to the wild-type enzyme) [Hirata 2004b]
Variants in Bacillus cereus: Y164H (site-directed mutagenesis, the mutation of Y164 leads to disruption of the hydrogen bonding around the catalytic site, the mutant enzyme shows a shifted pH optimum and a 97% decreased kcat compared to the wild-type enzyme) [Hirata 2004b]; Y164Q (site-directed mutagenesis, the mutation of Y164 leads to disruption of the hydrogen bonding around the catalytic site, the mutant enzyme shows a shifted pH optimum and a 83% decreased kcat compared to the wild-type enzyme) [Hirata 2004b]
Subunits in Bacillus cereus: monomer (1 * 60000, SDS-PAGE) [Nanmori 1983]; x * 58000, SDS-PAGE [Yamaguchi 1996]; x * 58300, Western blot analysis [Ye 2004]; enzyme is composed of two functional domains, a catalytic domain: domains A and B, and starch-binding domain: domain C, beta-amylase has three carbohydrate-binding sites aside from the active site: two in domain B named Site2 and Site3, one in domain C named Site1, roles of these sites in the catalytic reaction and raw starch-binding [Ye 2004]
Molecular weight in Bacillus cereus: 35000 Da (gel filtration) [Takasaki 1976]; 55000 Da (amino acid analysis) [Nanmori 1983]; 60000 Da (1 * 60000, SDS-PAGE) [Nanmori 1983]; 62000 Da (gel filtration) [Nanmori 1983]; 62500 Da (equilibrium sedimentation) [Nanmori 1983]; 58000 Da (x * 58000, SDS-PAGE) [Yamaguchi 1996]; 58300 Da (x * 58300, Western blot analysis) [Ye 2004]
pH optimum in Bacillus cereus: 7 [Takasaki 1976, Nanmori 1983]; 7 (assay at) [Miyake 2002, Ye 2004]; comparison of pH-dependency/pH-profiles of recombinant wild-type and mutant enzymes [Hirata 2004b]; 4.2 (mutant Y164Q) [Hirata 2004b]; 4.6 (mutant Y164E) [Hirata 2004b]; 4.8 (mutants Y164H and Y164F) [Hirata 2004b]; 6 (mutant T47M/Y164E/T328N) [Hirata 2004b]; 6.7 (wild-type enzyme) [Hirata 2004b]
pH range in Bacillus cereus: 4.5-8.5 (pH 4.5: about 40% of maximal activity, pH 8.5: about 60% of maximal activity) [Takasaki 1976]; 6-9 (about 75% of maximal activity at pH 6.0 and pH 9.0) [Nanmori 1983]
Temperature optimum in Bacillus cereus: 50 °C [Takasaki 1976]; 40 °C [Nanmori 1983]; 25 °C (assay at) [Miyake 2002, Ye 2004]; 35 °C (assay at) [Sarikaya 2000]; 37 °C (assay at) [Hirata 2004b]
Temperature range in Bacillus cereus: 28-61 °C (28°C: about 40% of maximal activity, 61°C: about 30% of maximal activity) [Takasaki 1976]; 45 °C (beta-amylase hydrolyzes corn starch granules efficiently at 45°C, 60% more active than soybean beta-amylase at 45°C) [Sarikaya 2000]
Thermal stability in Bacillus cereus: 50 °C (10 min, stable below) [Takasaki 1976]
Crystal structure in Bacillus cereus: crystal structure determined by the multiple isomorphous replacement method [Oyama 1999]; X-ray crystal structures of wild-type enzyme complexed with maltose and of E172A catalytic site mutant complexed with maltopentaose [Miyake 2003]; beta-amylase complexed with the inhibitors glucose, maltose and O-alpha-D-glucopyranosyl(1-4)O-alpha-D-glucopyranosyl(1-4)D-xylopyranose and the affinity-labeling reagents 2,3-epoxypropyl-alpha-D-glucopyranoside and 3,4-epoxybutyl-alpha-D-glucopyranoside, X-ray analysis [Oyama 2003]; purified recombinant wild-type and mutant T47M/Y164E/T328N, hanging drop vapour diffusion method, 18°C, 0.005 ml of 15 mg/ml protein in 0.05 M sodium acetate is mixed with 0.005 ml mother liquor containing 15% PEG 6000, 5% saturated ammonium sulfate, 0.1 M phosphate, pH 6.5, crystallization of mutants Y164E and Y164F in the same way except for usage of 0.1 M sodium acetate buffer, pH 4.6, instead of phosphate buffer, X-ray diffraction structure determination and analysis at 1.72-1.95 A resolution, active site structure modelling [Hirata 2004b]
Cloning in Bacillus cereus: wild-type and mutant enzymes, expression in Escherichia coli BL21(DE3) [Ye 2004]; expression of wild-type and mutant enzymes in Escherichia coli strain XL1-Blue [Hirata 2004b]
Purification in Bacillus cereus: E172A, E367A and E172A/E367A mutant enzymes [Miyake 2002]; recombinant wild-type and mutant enzymes [Ye 2004]; recombinant wild-type and mutant enzymes from Escherichia coli strain XL1-Blue [Hirata 2004b]
Names used in Bacillus cereus: belongs to family 14 [Miyake 2003]; member of family 14 of the sequence-based classification of glycoside hydrolases [Oyama 2003]; BCB [Hirata 2004b]; 1,4-alpha-D-glucan maltohydrolase (UniProt) [Gonzalez 2018]; spoII [Gonzalez 2018]
Organism in Bacillus cereus: hyperproductive strain BQ10-S1 SpoIII [Nanmori 1987]

Protein in Arabidopsis thaliana: several isozymes [Kaplan 2006]; BAM3 (O23553) (gene dl4575c or At4g170990, putative beta-amylase; ecotype Columbia, gene dl4575c or At4g170990) [Kaplan 2005]; BAM3 (O23553), BAM1 (Q9LIR6) (BAM3 (O23553): gene At4g170990, isozyme CT-BAMY; contains six extrachlorplastic isozymes, and three plastid-targeted isozymes; BAM1 (Q9LIR6): gene At3g23920/F14O13_11, isozyme TR-BAMY; contains six extrachloroplastic isozymes, and three plastid-targeted isozymes) [Sparla 2006]; BAM3 (O23553), BAM1 (Q9LIR6) [Edner 2007]; ecotype Columbia [Fulton 2008]; ecotype Col-0 [Francisco 2010]
Reaction and mechanism in Arabidopsis thaliana: (alpha-D-glucopyranosyl-(1-4))n-alpha-D-glucopyranose + H2O = (alpha-D-glucopyranosyl-(1-4))n-2-alpha-D-glucopyranose + alpha-D-glucopyranosyl-(1-4)-beta-D-glucopyranose (general acid-base catalytic reaction mechanism) [Kaplan 2006]
Natural substrates and products in Arabidopsis thaliana: plants mechanism of cold adaptation, enzyme regulation by phytohormones, light, and by abiotic stess, e.g. by osmotic, cold, salt, and drought stress, the enzyme is also regulated by the circadian clock, detailed overview [Kaplan 2006]; starch + H2O -> maltose + ? (role of beta-amylase in starch breakdown during temperature stress, product maltose acts as a cryoprotectant and precursor of soluble sugar metabolism, overview) [Kaplan 2006]; starch + H2O -> maltose + ? (enzyme induction upon a cold shock at 4°C leads to starch-dependent maltose accumulation, which might be required for protection of the photosynthetic electron transport chain and sensitization of PSII during freezing, maltose influences the carbohydrate metabolism, overview) [Kaplan 2005]; the isozyme TR-BAMY is redox- and thioredoxin-regulated involving residues C470 and C32 forming a disulfide bridge, the precursor enzyme conatining the transit pepetide is inactive [Sparla 2006]; starch + H2O -> maltose + ? [Sparla 2006]; starch + H2O -> maltose + ? (the isozyme is involved in leaf starch degradation) [Sparla 2006]; amylopectin + H2O -> beta-maltose + ? [Fulton 2008]; maltotetraose + H2O -> ? [Fulton 2008]; starch + H2O -> beta-maltose [Fulton 2008]
Substrates and products in Arabidopsis thaliana: starch + H2O -> maltose + ? [Kaplan 2006, Kaplan 2005, Francisco 2010]; 4-nitrophenyl maltopentaose + H2O -> 4-nitrophenol + maltopentaose [Sparla 2006]; starch + H2O -> maltose + ? (soluble starch) [Sparla 2006]; starch + H2O -> ? (in vitro breakdown of semicrystalline starch particles by beta-amylases increases significantly if they act together with glucan, water dikinase) [Edner 2007]
Activators (+) in Arabidopsis thaliana: cold stress activates the chloroplastic isozyme by 5fold at 3°C [Kaplan 2006]; the enzyme is induced during low temperature stress at 4°C [Kaplan 2005]; the enzyme requires reducing conditions for full activity [Sparla 2006]; reduced DTT (strong activation of isozyme TR-BAMY) [Sparla 2006]; thioredoxin (thioredocins f1, m1, and y1, the isozyme TR-BAMY is positively thioredoxin-regulated) [Sparla 2006]
Inhibitors (-) in Arabidopsis thaliana: the 41 amino acid transit peptide inhibits isozyme TR-BAMY [Sparla 2006]
Specific activity in Arabidopsis thaliana: BAM-2 specific activity is 25fold lower than that of BAM-3 and 50fold lower than that of BAM-1. No activity is detectable for recombinant BAM-4 protein [Fulton 2008]
Localisation in Arabidopsis thaliana: chloroplast (stroma of mesophyll cell chloroplasts) [Kaplan 2006]; chloroplast stroma [Kaplan 2006]; cytosol [Kaplan 2006]; vacuole [Kaplan 2006]; chloroplast (plastid-targeted isozyme CT-BAMY, contains a plastid transit peptide) [Sparla 2006]; chloroplast (plastid-targeted isozyme TR-BAMY, contains a plastid transit peptide of 41 amino acids) [Sparla 2006]; plastid (plastid-targeted isozyme TR-BAMY, contains a plastid transit peptide of 41 amino acids) [Sparla 2006]; chloroplast (BAM-1, BAM-2, BAM-3, BAM-4) [Fulton 2008]
Source tissue in Arabidopsis thaliana: mesophyll [Kaplan 2006]; cotyledon [Kaplan 2005, Francisco 2010]; leaf [Kaplan 2005, Fulton 2008, Francisco 2010]; seedling [Kaplan 2005]; flower (isozyme TR-BAMY) [Sparla 2006]; leaf (isozyme TR-BAMY) [Sparla 2006]; pollen (isozyme TR-BAMY) [Sparla 2006]; root (isozyme TR-BAMY) [Sparla 2006]; seed (isozyme TR-BAMY) [Sparla 2006]; BAM4 is preferentially expressed in vascular tissues in source and sink organs [Francisco 2010]; petal [Francisco 2010]; petiole [Francisco 2010]; root [Francisco 2010]; silique [Francisco 2010]; stem [Francisco 2010]
Variants in Arabidopsis thaliana: knockout plants of palstidic isozymes BMY6 and BMY8/CT-BMY leads to a starch-excess phenotype in leaves [Kaplan 2006]; construction of BMY8 knockout plants, and of BMY8 RNAi plants, enzyme induction upon a cold shock leads to starch-dependent maltose accumulation, which can be prevented by RNA interference, phenotype and starch content of recombinant BMY8 RNAi plants, freezing tolerance of recombinant plants, overview [Kaplan 2005]; C148S (site-directed mutagenesis, the mutant shows a redox sensitivity similar to the wild-type enzyme) [Sparla 2006]; C206S (site-directed mutagenesis, the mutant shows a redox sensitivity similar to the wild-type enzyme) [Sparla 2006]; C261S (site-directed mutagenesis, the mutant shows a redox sensitivity similar to the wild-type enzyme) [Sparla 2006]; C32S (site-directed mutagenesis, the mutant shows 70% impaired redox sensitivity compared to the wild-type enzyme) [Sparla 2006]; C399S (site-directed mutagenesis, the mutant shows a redox sensitivity similar to the wild-type enzyme) [Sparla 2006]; C413S (site-directed mutagenesis, the mutant shows a redox sensitivity similar to the wild-type enzyme) [Sparla 2006]; C470S (site-directed mutagenesis, the mutant shows 70% impaired redox sensitivity compared to the wild-type enzyme) [Sparla 2006]; C506S (site-directed mutagenesis, the mutant shows a redox sensitivity similar to the wild-type enzyme) [Sparla 2006]; E380Q (structural modeling of BAM-9. BAM-4 and BAM-9 are also substituted at position 342 on the inner loop) [Fulton 2008]; E380R (structural modeling of the BAM-4 active site predicts an inactive protein. BAM-4 and BAM-9 are also substituted at position 342 on the inner loop) [Fulton 2008]; bam1, T-DNA insertion mutation, has no elevated starch levels and no lower nighttime maltose levels than the wild type. Mutant bam2, T-DNA insertion mutation. Mutant bam3, formation of a mutant line via the Arabidopsis TILLING Program, has elevated starch levels and lower nighttime maltose levels than the wild type. Mutant bam4, T-DNA insertion mutation, has elevated starch levels. Double mutant bam1 bam3, more severe phenotype than bam3. Total beta-amylase activity is reduced in leaves of bam1 and bam3 mutants but not in bam2 and bam4 mutants [Fulton 2008]
Subunits in Arabidopsis thaliana: monomer (1 * 60000, recombinant mature isozyme TR-BAMY, SDS-PAGE, 1 * 64000, recombinant precursor isozyme TR-BAMY, SDS-PAGE) [Sparla 2006]
Molecular weight in Arabidopsis thaliana: 60000 Da (recombinant mature isozyme TR-BAMY, gel filtration) [Sparla 2006]; 64000 Da (recombinant precursor isozyme TR-BAMY, gel filtration) [Sparla 2006]; 54600 Da (BAM-2) [Fulton 2008]; 55500 Da (BAM-3) [Fulton 2008]; 55500 Da (calculated, BAM-2) [Fulton 2008]; 55800 Da (calculated, BAM-3) [Fulton 2008]; 59500 Da (calculated, BAM-1) [Fulton 2008]; 67500 Da (BAM-1) [Fulton 2008]
pH optimum in Arabidopsis thaliana: the isozyme TR-BAMY shifts between an active and an inactive form dependent on the pH [Sparla 2006]; 6-8 [Sparla 2006]; 6-7 [Fulton 2008]
Temperature optimum in Arabidopsis thaliana: 37 °C (assay at) [Sparla 2006]
Temperature range in Arabidopsis thaliana: freezing tolerance of recombinant plants, overview [Kaplan 2005]
Cloning in Arabidopsis thaliana: DNA sequence determination, construction of BMY8 knockout plants, and of BMY8 RNAi plants [Kaplan 2005]; isozyme CT-BAMY, DNA and amino acid sequence determination and analysis [Sparla 2006]; isozyme TR-BAMY, DNA and amino acid sequence determination and analysis, functional expression of mature isozyme TR-BAMY and of mutant enzymes in Escherichia coli strains HB101 and BL21(DE3), transient expression of GFP-tagged isozyme TR-BAMY in Nicotiana tabacum protoplasts with exclusive association to the chloroplasts [Sparla 2006]; expression in Escherichia coli as a GST fusion protein [Edner 2007]; expressed in Escherichia coli [Fulton 2008]
Purification in Arabidopsis thaliana: native isozyme partially by chloroplast purification [Sparla 2006]; native isozyme partially by chloroplast purification, recombinant mature isozyme TR-BAMY and recombinant mutant enzymes from Escherichia coli [Sparla 2006]; affinity chromatography, to near homogeneity using Glutathione-Sepharose 4B [Fulton 2008]
Names used in Arabidopsis thaliana: BMY [Kaplan 2006, Kaplan 2005]; ARATH [Kaplan 2005]; beta-amylase8 [Kaplan 2005]; CT-BMY [Sparla 2006]; TR-BAMY [Sparla 2006]; BAM1 [Edner 2007]; BAM3 [Edner 2007]; beta-amylase 1 [Edner 2007]; BAM-1 (chloroplastic) [Fulton 2008]; BAM-2 (chloroplastic) [Fulton 2008]; BAM-3 (chloroplastic) [Fulton 2008]; BAM-5 [Fulton 2008]; BAM-6 [Fulton 2008]; BAM-7 [Fulton 2008]; BAM-8 [Fulton 2008]; BAM-9 [Fulton 2008]; beta-amylase [Fulton 2008]; BAM-4 is chloroplastic, expressed in Escherichia coli with no beta-amylase activity, probably lost its catalytic capacity during evolution [Fulton 2008]; BAM3 (catalytically active beta-amylase) [Francisco 2010]; BAM4 (catalytically inactive beta-amylase) [Francisco 2010]

Protein in Glycine max: studied in [Wang 1999, French 1960, Ren 1993, Arai 1983, Mori 1981, Morita 1976, Mikami 1994, Yoshigi 1995, Jorens 1992, Sarikaya 2000, Kaplan 2006]; 7 isoenzymes: 1', 1, 2, 3, 4, 5 and 6 [Mikami 1982]; BMY1 (P10538) [Hirata 2004a, Kang 2005, Kang 2004, Ishikawa 2007]
Reaction and mechanism in Glycine max: (alpha-D-glucopyranosyl-(1-4))n-alpha-D-glucopyranose + H2O = (alpha-D-glucopyranosyl-(1-4))n-2-alpha-D-glucopyranose + alpha-D-glucopyranosyl-(1-4)-beta-D-glucopyranose (active site structure, carbohydrate binding subsites, role of a conformational change of the inner loop in the catalytic mechanism, T342 is involved, overview) [Kang 2005]; (alpha-D-glucopyranosyl-(1-4))n-alpha-D-glucopyranose + H2O = (alpha-D-glucopyranosyl-(1-4))n-2-alpha-D-glucopyranose + alpha-D-glucopyranosyl-(1-4)-beta-D-glucopyranose (roles of Glu186 and Glu380 as general acid and general base catalyst in the catalytic reaction, substrate binding and reaction mechanism) [Kang 2004]; (alpha-D-glucopyranosyl-(1-4))n-alpha-D-glucopyranose + H2O = (alpha-D-glucopyranosyl-(1-4))n-2-alpha-D-glucopyranose + alpha-D-glucopyranosyl-(1-4)-beta-D-glucopyranose (roles of Glu186 and Glu380 as general acid and general base catalyst in the catalytic reaction, reaction mechanism involving residue T342) [Kaplan 2006]
Natural substrates and products in Glycine max: amylopectin + H2O -> maltose + ? [Kang 2004]; starch + H2O -> maltose + ? [Kaplan 2006]
Substrates and products in Glycine max: starch + H2O -> maltose + ? (soluble) [Wang 1999, French 1960, Yoshigi 1995]; amylopectin + H2O -> beta-maltose + ? [Mikami 1982, Yoshigi 1995]; soybean trypsin inhibitor and beta-amylase induce rat alveolar macrophages to release nitrogen oxides [Jorens 1992]; amylopectin + H2O -> ? (from potato, active site structure, Glu-186 and Glu-380 play important roles as general acid and base catalyst) [Hirata 2004a]; starch + H2O -> ? (active site structure, Glu-186 and Glu-380 play important roles as general acid and base catalyst, catalyzes the liberation of beta-anomeric maltose from the non-reducing ends) [Hirata 2004a]; starch + H2O -> ? (beta-amylase hydrolyzes alpha-1,4-linkage, raw starch granules from potato, wheat, rice and corn, with the granules from rice being the best substrate, no efficient hydrolysis of raw starch granules, very slow enzymic attack) [Sarikaya 2000]; amylopectin + H2O -> maltose + ? (from potato) [Kang 2005, Kang 2004]; maltopentaose + H2O -> 2 maltose + D-glucose (substrate/product binding structure, sugar subsite conformations, overview) [Kang 2004]; maltoheptaose + H2O -> maltose + D-glucose + ? (the exo-type enzyme can catalyze the successive liberation of beta-maltose from the nonreducing ends of alpha-1,4-linked glucopyranosyl polymers. A phenomenon called multiple or repetitive attack is observed where the enzyme releases several maltose molecules in a single enzyme-substrate complex. The multiple attack action needs the force of enzyme sliding on the substrate. In addition, it is important for the multiple attack that the enzyme and substrate have the characteristics of a stable productive substrate-enzyme complex through a hydrogen bond between the nonreducing end of the substrate and the carboxyl residue of the enzyme) [Ishikawa 2007]
Inhibitors (-) in Glycine max: iodoacetic acid (partial) [French 1960]; NaCN (0.1%) [French 1960]; NaNO2 (partial) [French 1960]; PCMB [French 1960, Morita 1976, Yoshigi 1995]; beta-amylase-inhibitor (several strains of Streptomyces produce a beta-amylase inhibitor when grown on a medium containing starch and deoxynojirimycin) [Arai 1983]
KM in Glycine max: 0.77 mM for starch (soluble) [Wang 1999]; Km: 2.25 mg/ml for amylopectin for isoenzyme 2, Km: 1.65 mg/ml for amylopectin, isoenzyme 6 [Mikami 1982]; kinetic parameters for wild-type and mutant SBA [Hirata 2004a]; 0.26 mM for amylopectin (pH 5.4, 37°C, recombinant mutant T342A) [Kang 2005]; 0.39 mM for amylopectin (pH 5.4, 37°C, recombinant mutant T342S) [Kang 2005]; 1.84 mM for amylopectin (pH 5.4, 37°C, recombinant mutant T342V) [Kang 2005]; 1.94 mM for amylopectin (pH 5.4, 37°C, recombinant wild-type enzyme) [Kang 2005]; 1.94 mM for maltopentaose (pH 5.4, 37°C, wild-type enzyme) [Kang 2004]; 2.02 mM for maltopentaose (pH 5.4, 37°C, mutant E380Q) [Kang 2004]; 2.15 mM for maltopentaose (pH 5.4, 37°C, mutant E186Q) [Kang 2004]
kcat in Glycine max: 0.24 s-1 for amylopectin (pH 5.4, 37°C, recombinant mutant T342V) [Kang 2005]; 0.75 s-1 for amylopectin (pH 5.4, 37°C, recombinant mutant T342A) [Kang 2005]; 3.5 s-1 for amylopectin (pH 5.4, 37°C, recombinant mutant T342S) [Kang 2005]; 98.4 s-1 for amylopectin (pH 5.4, 37°C, recombinant mutant T342V) [Kang 2005]; 1280 s-1 for amylopectin (pH 5.4, 37°C, recombinant wild-type enzyme) [Kang 2005]; 0.034 s-1 for maltopentaose (pH 5.4, 37°C, mutant E380Q) [Kang 2004]; 0.08 s-1 for maltopentaose (pH 5.4, 37°C, mutant E186Q) [Kang 2004]; 1280 s-1 for maltopentaose (pH 5.4, 37°C, wild-type enzyme) [Kang 2004]; 1260-1280 s-1 for starch (pH 5.4-6.0, major isozyme) [Kaplan 2006]
Specific activity in Glycine max: 1187 µmol/min/mg [Ren 1993]; isoenzyme 6 [Mikami 1982]
Localisation in Glycine max: chloroplast (stroma of mesophyll cell chloroplasts) [Kaplan 2006]; chloroplast stroma [Kaplan 2006]
Source tissue in Glycine max: seed [Ren 1993, Mikami 1982]; leaf [Kaplan 2006]; mesophyll [Kaplan 2006]
Post-translational modification in Glycine max: no glycoprotein (contains no carbohydrate) [Ren 1993]
Variants in Glycine max: E178Y (kinetic data, 43% of specific activity of wild-type SBA, the pH-optimum of mutant enzyme is shifted to pH 6, the hydrogen bond between Glu-380 and Asn-340 is completely disrupted, mutant SBA structure) [Hirata 2004a]; M51T (kinetic data, 11% of specific activity of wild-type SBA, the pH-optimum of mutant enzyme is shifted to pH 6.5, the hydrogen bonds between Glu-380 and Asn-340 and between Glu-380 and Lys-295 are completely disrupted, mutant SBA structure) [Hirata 2004a]; N340T (kinetic data, 32% of specific activity of wild-type SBA, the pH-optimum of mutant enzyme is shifted to pH 6.6, the hydrogen bond between Glu-380 and Asn-340 is completely disrupted, mutant SBA structure) [Hirata 2004a]; T342A (site-directed mutagenesis, structural analysis of mutant active site conformation) [Kang 2005]; T342S (site-directed mutagenesis, structural analysis of mutant active site conformation) [Kang 2005]; T342V (site-directed mutagenesis, structural analysis of mutant active site conformation) [Kang 2005]; E186Q (site-directed mutagenesis, mutation of catalytic residue, the mutant shows 16000fold decreased activity compared to the wild-type enzyme) [Kang 2004]; E380Q (site-directed mutagenesis, mutation of catalytic residue, the mutant shows 37000fold decreased activity compared to the wild-type enzyme) [Kang 2004]; D53A (mutant enzyme shows 13% of the wild-type activity towards maltoheptaose) [Ishikawa 2007]; W55R (mutant enzyme shows 20% of the wild-type activity towards maltoheptaose) [Ishikawa 2007]
Subunits in Glycine max: x * 55000, SDS-PAGE [Ren 1993]; x * 57000, SDS-PAGE [Mikami 1982]; monomer (1 * 58000, SDS-PAGE) [Morita 1976]; structure analysis, intramolecular hydrogen bond interactions [Kang 2004]
Molecular weight in Glycine max: 55990 Da (isoenzyme I and II, electrospray ionization mass spectroscopy) [Wang 1999]; 56310 Da (isoenzyme IV, electrospray ionization mass spectroscopy) [Wang 1999]; 55000 Da (x * 55000, SDS-PAGE) [Ren 1993]; 57000 Da (x * 57000, SDS-PAGE) [Mikami 1982]; 56100 Da (amino acid analysis) [Morita 1976]; 57000 Da (equilibrium sedimentaion) [Morita 1976]; 58000 Da (1 * 58000, SDS-PAGE) [Morita 1976]
pH optimum in Glycine max: 6 [French 1960]; 5.4 (isoenzyme 2 and 6) [Mikami 1982]; 5.4 (hydrolysis of potato amylopectin, at 37°C, the reduced pKa-value of Glu-380 is stabilized by the hydrogen bond network and is responsible for the lower pH-optimum of soybean beta-amylase compared with that of Bacillus cereus, pH 6.7) [Hirata 2004a]; 5.4 [Kang 2005]; 5.4 (assay at) [Kang 2004]; 5.4-6 [Kaplan 2006]
pH range in Glycine max: 3-8 (pH 3.0: about 35% of maximal activity, pH 8.0: about 70% of maximal activity) [French 1960]
Temperature optimum in Glycine max: 60 °C [Yoshigi 1995]; 35 °C (assay at) [Sarikaya 2000]; 37 °C (assay at) [Kang 2005, Kang 2004]
Temperature range in Glycine max: 45 °C (at 45°C beta-amylase is 60% less active in hydrolysis of corn starch granules than enzyme from Bacillus cereus) [Sarikaya 2000]
pH stability in Glycine max: 2.5 (tertiary structure is entirely disturbed) [Mori 1981]
Thermal stability in Glycine max: 60 °C (pH 5.4, 90 min, 38% loss of activity of isoenzyme 2, 55% loss of activity of isoenzyme 6) [Mikami 1982]; 63 °C (30 min, 50% loss of activity) [Yoshigi 1995]
Stability in Glycine max: guanidine hydrochloride, 6 M, complete disorganization of the secondary structure [Mori 1981]; SDS, effective in disturbing the tertiary structure, no effect on secondary structure [Mori 1981]
Crystal structure in Glycine max: high-resolution crystal structure for catalytic active enzyme and for the enzyme complexes with either beta-maltose or maltal [Mikami 1994]; wild-type, M51T, E178Y and N340T mutant SBA, complexed with maltose, hanging-drop vapor diffusion method, X-ray analysis [Hirata 2004a]; purified recombinant T342 mutant enzymes, hanging drop vapour diffusion method, 0.005 ml of 10 mg/ml protein solution is mixed with 0.005 ml of reservoir solution containing 40-50% w/v ammonium sulfate, 1 mM EDTA, 18 mM 2-methyl-2,4-pentanediol, and 0.1 M sodium acetate, pH 5.4, equilibration against 1 ml of reservoir solution, 4°C, gradual soaking of crystals in 0.1 M sodium acetate, pH 6.1, 50% w/v ammonium sulfate, 1 mM EDTA, 20 mM DTT, 0.3 M maltose, and 30% v/v glycerol, X-ray diffraction structure determination and analysis at 1.12-1.6 A resolution, active site structure modelling [Kang 2005]; purified recombinant mutant enzymes, mutant enzyme E186Q in complex with substrate maltopentaose, and mutant enzyme E380Q in complex with product maltose, hanging drop vapour diffusion method, 20 mg/ml protein in 45-50% w/v ammonium sulfate, 0.1 M sodium acetate, pH 5.4, 1 mM EDTA, and 18 mM 2-methyl-2,4-pentanediol, equilibration against 1 ml mother liquor, 4°C, soaking of crystals in 30 mM ligand solution, cryoprotection of crystals with 30% v/v glycerol in crystallization solution, X-ray diffraction structure determination and analysis at 1.6 and 1.9 A resolution, respectively, active site structure modelling [Kang 2004]; crystal structure of mutant enzyme W55R [Ishikawa 2007]
Cloning in Glycine max: expression of wild-type and mutant enzymes in Escherichia coli strain JM105 [Kang 2005]; expression of wild-type and mutants in Escherichia coli strains JM109 and JM105 [Kang 2004]
Purification in Glycine max: 4 isoforms [Wang 1999]; isoenzyme 6 [Mikami 1982]; mutant beta-amylases [Hirata 2004a]; recombinant wild-type and mutant enzymes from Escherichia coli strain JM105 [Kang 2005]; recombinant wild-type and mutants from Escherichia coli [Kang 2004]
Names used in Glycine max: SBA (soybean beta-amylase) [Hirata 2004a]; SBA [Kang 2004]; BMY [Kaplan 2006]

References:
[Takasaki 1976] Takasaki, Y. Purification and enzymatic properties of beta-amylase and pullulanase from Bacillus cereus var. mycoides (1976), Agric. Biol. Chem., 40, 1523-1530.
[Wang 1999] Wang, Y.; Arahira, M.; Fukazawa, C. An Isoelectric Separation of Soybean ?-Amylase Isoforms and Their Enzymic Characteristics. (1999), Biosci. Biotechnol. Biochem., 63, 726-730.
[French 1960] French, D. beta-Amylases (1960), The Enzymes, 2nd Ed (Boyer, P. D. , Lardy, H. , Myrbäck, K. , eds. ), 4, 345-368.
[Ren 1993] Ren, H.; Madison, J.T.; Thompson, J.F. Identification of an ethanol-soluble protein as beta-amylase and its purification from soybean seeds (1993), Phytochemistry, 33, 535-539.
[Nanmori 1987] Nanmori, T.; Numata, Y.; Shinke, R. Isolation and characterization of a Bacillus cereus mutant strain hyperproductive of exo-beta-amylase (1987), Appl. Environ. Microbiol., 53, 768-771.
[Nanmori 1983] Nanmori, T.; Shinke, R.; Aoki, K.; Nishira, H. Purification and characterization of beta-amylase from Bacillus cereus BQ10-S1 Spo II (1983), Agric. Biol. Chem., 47, 941-947.
[Arai 1983] Arai, M.; Sumida, M.; Nakatani, S.; Murao, S. A novel beta-amylase inhibitor (1983), Agric. Biol. Chem., 47, 183-185.
[Mikami 1982] Mikami, B.; Aibara, S.; Morita, Y. Distribution and properties of soybean beta-amylase isoenzymes (1982), Agric. Biol. Chem., 46, 943-953.
[Mori 1981] Mori, E.; Mikami, B.; Morita, Y.; Jirgensons, B. Circular dichroism and the conformational properties of soybean beta-amylase (1981), Arch. Biochem. Biophys., 211, 382-389.
[Morita 1976] Morita, Y.; Yagi, F.; Aibara, S.; Yamashita, H. Chemical composition and properties of soybean beta-amylase (1976), J. Biochem., 79, 591-603.
[Mikami 1994] Mikami, B.; Degano, M.; Hehre, E.J.; Sacchettini, J.C. Crystal structures of soybean beta-amylase reacted with beta-maltose and maltal: active site components and their apparent roles in catalysis (1994), Biochemistry, 33, 7779-7787.
[Yoshigi 1995] Yoshigi, N.; Okada, Y.; Maeba, H.; Sahara, H.; Tamaki, T. Construction of a plasmid used for the expression of a sevenfold-mutant barley beta-amylase with increased thermostability in Escherichia coli and properties of the sevenfold-mutant beta-amylase (1995), J. Biochem., 118, 562-567.
[Jorens 1992] Jorens, P.G.; van Overveld, F.J.; Bult, H.; Vermeire, P.A.; Herman, A.G. Soybean trypsin inhibitor and beta-amylase induce alveolar macrophages to release nitrogen oxides (1992), Biochem. Pharmacol., 44, 387-390.
[Yamaguchi 1996] Yamaguchi, T.; Matsumoto, Y.; Shirakawa, M.; Kibe, M.; Hibino, T.; Kozaki, S.; Takasaki, Y.; Nitta, Y. Cloning, sequencing, and expression of a beta-amylase gene from Bacillus cereus var. mycoides and characterization of its products (1996), Biosci. Biotechnol. Biochem., 60, 1255-1259.
[Oyama 1999] Oyama, T.; Kusunoki, M.; Kishimoto, Y.; Takasaki, Y.; Nitta, Y. Crystal structure of beta-amylase from Bacillus cereus var. Mycoides at 2.2 A resolution (1999), J. Biochem., 125, 1120-1130.
[Miyake 2003] Miyake, H.; Kurisu, G.; Kusunoki, M.; Nishimura, S.; Kitamura, S.; Nitta, Y. Crystal structure of a catalytic site mutant of beta-amylase from Bacillus cereus var. mycoides cocrystallized with maltopentaose (2003), Biochemistry, 42, 5574-5581.
[Miyake 2002] Miyake, H.; Otsuka, C.; Nishimura, S.; Nitta, Y. Catalytic mechanism of beta-amylase from Bacillus cereus var. mycoides: chemical rescue of hydrolytic activity for a catalytic site mutant (Glu367-->Ala) by azide (2002), J. Biochem., 131, 587-591.
[Oyama 2003] Oyama, T.; Miyake, H.; Kusunoki, M.; Nitta, Y. Crystal structures of beta-amylase from Bacillus cereus var. mycoides in complexes with substrate analogs and affinity-labeling reagents (2003), J. Biochem., 133, 467-474.
[Ye 2004] Ye, Z.; Miyake, H.; Tatsumi, M.; Nishimura, S.; Nitta, Y. Two additional carbohydrate-binding sites of beta-amylase from Bacillus cereus var. mycoides are involved in hydrolysis and raw starch-binding (2004), J. Biochem., 135, 355-363.
[Hirata 2004a] Hirata, A.; Adachi, M.; Sekine, A.; Kang, Y.N.; Utsumi, S.; Mikami, B. Structural and enzymatic analysis of soybean beta-amylase mutants with increased pH optimum (2004), J. Biol. Chem., 279, 7287-7295.
[Sarikaya 2000] Sarikaya, E.; Higasa, T.; Adachi, M.; Mikami, B. Comparison of degradation abilities of alpha- and beta-amylases on raw starch granules (2000), Process Biochem., 35, 711-715.
[Hirata 2004b] Hirata, A.; Adachi, M.; Utsumi, S.; Mikami, B. Engineering of the pH optimum of Bacillus cereus beta-amylase: conversion of the pH optimum from a bacterial type to a higher-plant type (2004), Biochemistry, 43, 12523-12531.
[Kang 2005] Kang, Y.N.; Tanabe, A.; Adachi, M.; Utsumi, S.; Mikami, B. Structural analysis of threonine 342 mutants of soybean beta-amylase: role of a conformational change of the inner loop in the catalytic mechanism (2005), Biochemistry, 44, 5106-5116.
[Kang 2004] Kang, Y.N.; Adachi, M.; Utsumi, S.; Mikami, B. The roles of Glu186 and Glu380 in the catalytic reaction of soybean beta-amylase (2004), J. Mol. Biol., 339, 1129-1140.
[Kaplan 2006] Kaplan, F.; Sung, D.Y.; Guy, C.L. Roles of beta-amylase and starch breakdown during temperature stress (2006), Physiol. Plant., 126, 120-128.
[Kaplan 2005] Kaplan, F.; Guy, C.L. RNA interference of Arabidopsis beta-amylase8 prevents maltose accumulation upon cold shock and increases sensitivity of PSII photochemical efficiency to freezing stress (2005), Plant J., 44, 730-743.
[Sparla 2006] Sparla, F.; Costa, A.; Lo Schiavo, F.; Pupillo, P.; Trost, P. Redox regulation of a novel plastid-targeted beta-amylase of Arabidopsis (2006), Plant Physiol., 141, 840-850.
[Edner 2007] Edner, C.; Li, J.; Albrecht, T.; Mahlow, S.; Hejazi, M.; Hussain, H.; Kaplan, F.; Guy, C.; Smith, S.M.; Steup, M.; Ritte, G. Glucan, water dikinase activity stimulates breakdown of starch granules by plastidial beta-amylases (2007), Plant Physiol., 145, 17-28.
[Ishikawa 2007] Ishikawa, K.; Nakatani, H.; Katsuya, Y.; Fukazawa, C. Kinetic and structural analysis of enzyme sliding on a substrate: multiple attack in beta-amylase (2007), Biochemistry, 46, 792-798.
[Fulton 2008] Fulton, D.C.; Stettler, M.; Mettler, T.; Vaughan, C.K.; Li, J.; Francisco, P.; Gil, M.; Reinhold, H.; Eicke, S.; Messerli, G.; Dorken, G.; Halliday, K.; Smith, A.M.; Smith, S.M.; Zeeman, S.C. Beta-AMYLASE4, a noncatalytic protein required for starch breakdown, acts upstream of three active beta-amylases in Arabidopsis chloroplasts (2008), Plant Cell, 20, 1040-1058.
[Francisco 2010] Francisco, P.; Li, J.; Smith, S.M. The gene encoding the catalytically inactive beta-amylase BAM4 involved in starch breakdown in Arabidopsis leaves is expressed preferentially in vascular tissues in source and sink organs (2010), J. Plant Physiol., 167, 890-895.
[Gonzalez 2018] Gonzalez, A.; Wang, Y.; Staroszczyk, H.; Brownmiller, C.; Lee, S. Effect of hydroxypropylation and beta-amylase treatment on complexation of debranched starch with naringenin (2018), Starch Staerke, 70, 1700263 .